EC 2.7.1.121, phosphoenolpyruvate---glycerone phosphotransferase (SABIO-RK enzyme)
Other names: phosphoenolpyruvate:glycerone phosphotransferase
Class: Transferases > Transferring phosphorous-containing groups > Phosphotransferases with an alcohol group as acceptor

Reactions measured:
- Phosphoenolpyruvate + Dihydroxyacetone <-> Glycerone phosphate + Pyruvate
- Dihydroxyacetone + DhaK <-> Enzyme-ligand complex
- Glyceraldehyde + Dihydroxyacetone + DhaK <-> Enzyme-ligand complex
- D-Glyceraldehyde + Dihydroxyacetone + DhaK <-> Enzyme-ligand complex
- Dihydroxyacetone + DhaK + 1-Chloro-3-hydroxyacetone <-> Enzyme-ligand complex
- Dihydroxyacetone + Methylglyoxal + DhaK <-> Enzyme-ligand complex
- Glycerone phosphate + Dihydroxyacetone + DhaK <-> Enzyme-ligand complex
- Glyceraldehyde 3-phosphate + Dihydroxyacetone + DhaK <-> Enzyme-ligand complex
- Dihydroxyacetone + Hydroxyacetone + DhaK <-> Enzyme-ligand complex
- 3-Hydroxypyruvate + Dihydroxyacetone + DhaK <-> Enzyme-ligand complex
- Dihydroxyacetone + Erythrose + DhaK <-> Enzyme-ligand complex
- Phosphoenolpyruvate + Glyceraldehyde <-> Pyruvate + Glyceraldehyde 3-phosphate